MNXR205297: reaction in the MetaNetX namespace

Reaction: 3alpha,7alpha,12alpha-trihydroxy-5beta-cholest-24-en-26-oyl-CoA + H2O2 = 3alpha,7alpha,12alpha-Trihydroxy-5beta-cholestanoyl-CoA(S) + 4 H(+) + O2
Mass and charge balanced.

The same reaction in each source database:
- VMH HMR_1637: O2 + 3alpha,7alpha,12alpha-Trihydroxy-5beta-cholestanoyl-CoA(S) => Hydrogen peroxide + 3alpha,7alpha,12alpha-Trihydroxy-5beta-cholest-24-enoyl-CoA
